A drug group

Name of this drug group: Hypericin
KEGG drug group DG03268

Members:
- D12433  Hypericin (USAN)
- D12608  Hypericin sodium (USAN)
